Organism: Lactococcus lactis subsp. cremoris (strain MG1363)

Sub-pathway: formate from pyruvate
Step 1 of 1: Formate acetyltransferase, gene pfl (llmg_0629), UniProt O32799, EC 2.3.1.54
  formate + acetyl-CoA = pyruvate + CoA [RHEA:11844]
  Location: Cytoplasm

Pathway: pyruvate fermentation (fermentation) in Lactococcus lactis subsp. cremoris (strain MG1363).
